# 5-exo-Hydroxy-1,2-campholide
KEGG compound C03843

Properties
* Formula: C10H16O3
* Exact mass: 184.1099
* Mol weight: 184.2322

Classification
* Lipids > PR  Prenol lipids > PR01 Isoprenoids > PR0102 C10 isoprenoids (monoterpenes) > PR010212 Bicyclic monoterpenoids

Cross-references
* PubChem: 6580
* ChEBI: 2128
* NIKKAJI: J2.751.199F
